CTP biosynthesis via de novo pathway in Lactobacillus helveticus (strain DPC 4571)

Class: Pyrimidine metabolism

Sub-pathway: UDP from UMP (UMPK route)
Step 1 of 1: Uridylate kinase, gene pyrH (lhv_2935), UniProt A8YVR7, EC 2.7.4.22
  UMP + ATP = UDP + ADP [RHEA:24400]
  Regulation: Allosterically activated by GTP. Inhibited by UTP.
  Location: Cytoplasm
  Function: Catalyzes the reversible phosphorylation of UMP to UDP.
  Evidence for the pathway: by sequence model

Sub-pathway: CTP from UDP
Step 2 of 2: CTP synthase, gene pyrG (lhv_0247), UniProt A8YXF8, EC 6.3.4.2
  UTP + L-glutamine + ATP + H2O = CTP + L-glutamate + ADP + phosphate + 2 H(+) [RHEA:26426]
  L-glutamine + H2O = L-glutamate + NH4(+) [RHEA:15889]
  UTP + NH4(+) + ATP = CTP + ADP + phosphate + 2 H(+) [RHEA:16597]
  Regulation: Allosterically activated by GTP, when glutamine is the substrate; GTP has no effect on the reaction when ammonia is the substrate. The allosteric effector GTP functions by stabilizing the protein conformation that binds the tetrahedral intermediate(s) formed during glutamine hydrolysis. Inhibited by the product CTP, via allosteric rather than competitive inhibition.
  Function: Catalyzes the ATP-dependent amination of UTP to CTP with either L-glutamine or ammonia as the source of nitrogen. Regulates intracellular CTP levels through interactions with the four ribonucleotide triphosphates.
  Evidence for the pathway: by sequence model
